Automatic matches of the figure's words to Homo sapiens gene names (unchecked): GNAS, STAT3, BPIFA4P, GOT1, SLC17A5, GPT, IL1A, IL1B, IL18, IL6

Caption: Schematic diagram of the mechanism of YGJ treatment of CH. (a) Screening YGJ for important genes in the treatment of chronic hepatitis. (b) YGJ alleviates liver injury to treat CH. (c) YGJ alleviates inflammation and treats CH via the GNAS/STAT3 signaling pathway
Paper: Network pharmacology-based analysis on the key mechanisms of Yiguanjian acting on chronic hepatitis. Xiaodan Jiang, et al. Heliyon. 2024 May 15;10(9). PMC11096846, F7
Pathway figure: Mechanism of YGJ treatment of CH
